BioModels MODEL2010040003: Oliveira2020 - Glycerol pathway for Acrylic Acid production from glucose (part 2 of 2)

Glycerol pathway for Acrylic Acid production from glucose.

61. ATP_MAINTENANCE: ATP [cell_cytoplasm] <=> ADP [cell_cytoplasm] + P [cell_cytoplasm]
   rate = cell * Function_for_ATP_MAINTENANCE(Vmax, ADP, P, ATP, Keq)
   with Vmax = 1.30166, Keq = 3.63369
62. XCH_GLC: GLCx [extracellular] <=> GLCp [cell_periplasm]
   rate = Function_for_XCH_RMM(Vmax, GLCx, GLCp, Km)
   with Vmax = 100, Km = 10
63. PIT: Pp [cell_periplasm] + Hout [cell_periplasm] <=> P [cell_cytoplasm] + Hin [cell_cytoplasm]
   modifiers: Hout [cell_periplasm], Hin [cell_cytoplasm]
   rate = Function_for_PIT(Vmax, Hout, Hin, Pp, KmPp, Kr, P, KmP)
   with Vmax = 7.146, KmPp = 0.025, Kr = 0.1, KmP = 12.18
64. XCH_P: Px [extracellular] <=> Pp [cell_periplasm]
   rate = Function_for_XCH_RMM(Vmax, Px, Pp, Km)
   with Vmax = 100, Km = 10
65. XCH_ACE1: ACE [cell_cytoplasm] <=> ACEp [cell_periplasm]
   rate = Function_for_XCH_RMM(Vmax, ACEx, ACEp, Km)
   with Vmax = 100, Km = 10
66. _ACE_OUT: ACEx [extracellular] => (nothing)
   rate = extracellular * k1 * ACEx_0
   with k1 = 0
67. XCH_ACE2: ACEp [cell_periplasm] <=> ACEx [extracellular]
   rate = Function_for_XCH_RMM(Vmax, ACEp, ACEx_0, Km)
   with Vmax = 100, Km = 10
68. GL6P_HYDROLYSIS: GL6P [cell_cytoplasm] <=> PGN [cell_cytoplasm]
   rate = cell * Function_for_GL6P_HYDROLYSIS(KGl6Phydrol, GL6P, PGN, KeqGl6Phydrol)
   with KGl6Phydrol = 0.000167, KeqGl6Phydrol = 42.8
69. _1_1_G3pD: DAP [cell_cytoplasm] + NADPH [cell_cytoplasm] <=> G3P [cell_cytoplasm] + NADP [cell_cytoplasm]
   rate = cell * Function_for__1_1_G3PD2(DAP, NADPH, G3P, NADP, Keq, Kma, Kmp, Kmb, Kmq, Vmax)
   with Keq = 900, Kma = 0.18, Kmp = 0.3, Kmb = 0.0034, Kmq = 0.165, Vmax = 0.03095
70. _1_2_G3pP: G3P [cell_cytoplasm] => GLY [cell_cytoplasm] + P [cell_cytoplasm]
   rate = cell * Henri_Michaelis_Menten__irreversible(G3P, Km, V)
   with Km = 2.9, V = 0.7741
71. _1_3_GlyK: ATP [cell_cytoplasm] + GLY [cell_cytoplasm] => ADP [cell_cytoplasm] + G3P [cell_cytoplasm]
   rate = cell * Function_for__1_3_GlyK(Vmax, ATP, GLY, Kia, Kmb, Kma)
   with Vmax = 0.2052, Kia = 0.086, Kmb = 0.0054, Kma = 0.0081
72. _1_4_AccC: ACCOA [cell_cytoplasm] + ATP [cell_cytoplasm] => MCOA [cell_cytoplasm] + ADP [cell_cytoplasm]
   rate = cell * Function_for__1_4_ACCOAC(Vmax, ACCOA, Kma, MCOA, Kip, ATP, Kmb)
   with Vmax = 0.5713, Kma = 0.018, Kip = 0.07, Kmb = 0.06
73. _2_3_SynthACCOA: ACCOA [cell_cytoplasm] => (nothing)
   rate = cell * k1 * ACCOA
   with k1 = 0.697996
74. _2_4_SynthMCOA: MCOA [cell_cytoplasm] => (nothing)
   rate = cell * k1 * MCOA
   with k1 = 0.0925
75. _1_5_GluD: AKG [cell_cytoplasm] + NADPH [cell_cytoplasm] => LGLU [cell_cytoplasm] + NADP [cell_cytoplasm]
   rate = cell * Bi__irreversible(vmax, AKG, NADPH, Kma, Kmb)
   with vmax = 0.1716, Kma = 0.495, Kmb = 0.037
76. _1_6_AspAT: OAA [cell_cytoplasm] + LGLU [cell_cytoplasm] <=> ASP [cell_cytoplasm] + AKG [cell_cytoplasm]
   rate = cell * Function_for__1_6_AspTA(Vmax, OAA, LGLU, ASP, AKG, Keq, Kmb, Kma, Kmp, Kmq)
   with Vmax = 2.5548, Keq = 3.2, Kmb = 0.19, Kma = 19.07, Kmp = 0.437, Kmq = 2.94
77. _1_7_AspC: ASP [cell_cytoplasm] => BA [cell_cytoplasm]
   rate = cell * Henri_Michaelis_Menten__irreversible(ASP, Km, V)
   with Km = 0.155, V = 57
78. _2_5_SynthLGLU: LGLU [cell_cytoplasm] => (nothing)
   rate = cell * k1 * LGLU
   with k1 = 0.3826
79. _2_6_SynthASP: ASP [cell_cytoplasm] => (nothing)
   rate = cell * k1 * ASP
   with k1 = 0.0518
80. _2_7_SynthBA: BA [cell_cytoplasm] => (nothing)
   rate = cell * k1 * BA
   with k1 = 1e-05
81. _3_1_GlyDh: GLY [cell_cytoplasm] => 3HPA [cell_cytoplasm]
   modifier: B12 [cell_cytoplasm] (raises the rate)
   rate = cell * Specific_activation__irrev(GLY, B12, Kms, V, Ka)
   with Kms = 6.15, V = 0.621, Ka = 0.008
82. _3_2_3hpD: 3HPA [cell_cytoplasm] + NAD [cell_cytoplasm] => 3HP [cell_cytoplasm] + NADH [cell_cytoplasm]
   rate = cell * function_1(vmax, _3HPA, Kma, _3HP, Ki, NAD, Kmb)
   with vmax = 1673, Kma = 0.39, Ki = 0.12, Kmb = 1.3
83. _6_1_3hpcoaS: 3HP [cell_cytoplasm] + COA [cell_cytoplasm] + ATP [cell_cytoplasm] => 3HPCOA [cell_cytoplasm] + 2 P [cell_cytoplasm] + AMP [cell_cytoplasm]
   rate = cell * Function_for__6_1_3hpcoaS(Vmax, _3HP, COA, ATP, KmACE, KmATP, KmCOA)
   with Vmax = 3600, KmACE = 0.015, KmATP = 0.01, KmCOA = 0.05
84. _6_2_3hpcoaDH: 3HPCOA [cell_cytoplasm] => AACOA [cell_cytoplasm]
   rate = cell * Henri_Michaelis_Menten__irreversible(_3HPCOA, Km, V)
   with Km = 0.06, V = 9600
85. _6_3_AcoaTioE: AACOA [cell_cytoplasm] => AA [cell_cytoplasm] + COA [cell_cytoplasm]
   rate = cell * Henri_Michaelis_Menten__irreversible(AACOA, Km, V)
   with Km = 0.167, V = 55
86. _7_1_XCH_AA1: AA [cell_cytoplasm] <=> AAp [cell_periplasm]
   rate = Function_for_XCH_RMM(Vmax, AA, AAp, Km)
   with Vmax = 100, Km = 10
87. _7_2_XCH_AA2: AAp [cell_periplasm] <=> AAx [extracellular]
   rate = Function_for_XCH_RMM(Vmax, AAp, AAx, Km)
   with Vmax = 100, Km = 10
88. _7_3_XCH_MCOA1: MCOA [cell_cytoplasm] <=> MCOAp [cell_periplasm]
   rate = Function_for_XCH_RMM(Vmax, MCOA, MCOAp, Km)
   with Vmax = 100, Km = 10
89. _7_4_XCH_MCOA2: MCOAp [cell_periplasm] <=> MCOAx [extracellular]
   rate = Function_for_XCH_RMM(Vmax, MCOAp, MCOAx, Km)
   with Vmax = 100, Km = 10
90. _7_5_XCH_BA1: BA [cell_cytoplasm] <=> BAp [cell_periplasm]
   rate = Function_for_XCH_RMM(Vmax, BA, BAp, Km)
   with Vmax = 100, Km = 10
91. _7_6_XCH_BA2: BAp [cell_periplasm] <=> BAx [extracellular]
   rate = Function_for_XCH_RMM(Vmax, BAp, BAx, Km)
   with Vmax = 100, Km = 10
92. _2_1_SynthDAP: DAP [cell_cytoplasm] => (nothing)
   rate = cell * k1 * DAP
   with k1 = 0.020064

Rules and equations
- MgFDP = MG * FDP / (KdFDPMg + MG)
- MgATP = MG * ATP / (KdATPMg + MG)
- MgADP = MG * ADP / (KdADPMg + MG)
- quantity = GROWTH

Functions
- Henri_Michaelis_Menten__irreversible(substrate, Km, V) = V * substrate / (Km + substrate)
- Specific_activation__irrev(substrate, Activator, Kms, V, Ka) = V * substrate * Activator / (Kms * Ka + (Kms + substrate) * Activator)
- Bi__irreversible(vmax, A, B, Kma, Kmb) = vmax * A * B / (Kma * Kmb + A * Kmb + B * Kma + A * B)
- Function_for_PGI(F6P, G6P, Keq, KmF6P, KmG6P, KmPEP, PEP, Vmax, PGN, KmPGN) = Vmax * (G6P - F6P / Keq) / KmG6P / (1 + F6P / KmF6P + G6P / KmG6P + PEP / KmPEP + PGN / KmPGN)
- Function_for_PFK(ATP, F6P, FDP, KefrADP, KefrPEP, KeftADP, KeftPEP, Keq, KirADP, KirATP, KirF6P, KirFDP, KitADP, KitATP, KitF6P, KitFDP, KmrADP, KmrATPMg, KmrF6P, KmrFDP, KmtADP, KmtATPMg, KmtF6P, KmtFDP, L0, MgADP, MgATP, PEP, Vmax, Wr, Wt, n) = Vmax * n * (MgATP * F6P - MgADP * FDP / Keq) / (KirF6P * KmrATPMg) / (1 + KmrFDP / KirFDP * MgADP / KmrADP + KmrF6P / KirF6P * MgATP / KmrATPMg + KmrFDP / KirFDP * MgADP / KmrADP * F6P / KirF6P + MgATP / KmrATPMg * F6P / KirF6P + MgADP / KirADP * MgATP / KmrATPMg * F6P / KirF6P + (1 + (ATP - MgATP) / KirATP) * F6P / KirF6P + FDP / KirFDP + MgADP / KmrADP * FDP / KirFDP + KmrF6P / KirF6P * MgATP / KmrATPMg * FDP / KirFDP + Wr * KmrF6P / KirF6P * MgADP / KirADP * MgATP / KmrATPMg * FDP / KmrFDP) / (1 + L0 * ((1 + KmtFDP / KitFDP * MgADP / KmtADP + KmtF6P / KitF6P * MgATP / KmtATPMg + KmtFDP / KitFDP * MgADP / KmtADP * F6P / KitF6P + MgATP / KmtATPMg * F6P / KitF6P + MgADP / KitADP * MgATP / KmtATPMg * F6P / KitF6P + (1 + (ATP - MgATP) / KitATP) * F6P / KitF6P + FDP / KitFDP + MgADP / KmtADP * FDP / KitFDP + KmtF6P / KitF6P * MgATP / KmtATPMg * FDP / KitFDP + Wt * KmtF6P / KitF6P * MgADP / KitADP * MgATP / KmtATPMg * FDP / KmtFDP) * (1 + MgADP / KeftADP + PEP / KeftPEP + MgADP / KeftADP * PEP / KeftPEP) / ((1 + KmrFDP / KirFDP * MgADP / KmrADP + KmrF6P * MgATP / (KirF6P * KmrATPMg) + KmrFDP / KirFDP * MgADP / KmrADP * F6P / KirF6P + MgATP / KmrATPMg * F6P / KirF6P + MgADP / KirADP * MgATP / KmrATPMg * F6P / KirF6P + (1 + (ATP - MgATP) / KirATP) * F6P / KirF6P + FDP / KirFDP + MgADP / KmrADP * FDP / KirFDP + KmrF6P / KirF6P * MgATP / KmrATPMg * FDP / KirFDP + Wr * KmrF6P / KirF6P * MgADP / KirADP * MgATP / KmrATPMg * FDP / KmrFDP) * (1 + MgADP / KefrADP + PEP / KefrPEP + MgADP / KefrADP * PEP / KefrPEP)))^n)
- Function_for_FBA(DAP, FDP, GAP, Keq, KmDAP, KmFDP, KmGAP, KmPEP, PEP, Vmax) = Vmax * (FDP - DAP * GAP / Keq) / KmFDP / (1 + FDP / KmFDP + DAP / KmDAP + DAP / KmDAP * GAP / KmGAP + PEP / KmPEP)
- Function_for_GDH(BPG, GAP, Keq, KmBPG, KmGAP, KmNAD, KmNADH, KmP, NAD, NADH, P, Vmax) = Vmax * (P * GAP * NAD - BPG * NADH / Keq) / (KmP * KmGAP * KmNAD) / ((1 + P / KmP) * (1 + GAP / KmGAP) * (1 + NAD / KmNAD) + (1 + BPG / KmBPG) * (1 + NADH / KmNADH) - 1)
- Function_for_GPM(Keq, KmPGA2, KmPGA3, PGA2, PGA3, Vmax) = Vmax * (PGA3 - PGA2 / Keq) / KmPGA3 / (1 + PGA3 / KmPGA3 + PGA2 / KmPGA2)
- Function_for_ENO(Keq, KmPEP, KmPGA2, PEP, PGA2, Vmax) = Vmax * (PGA2 - PEP / Keq) / KmPGA2 / (1 + PGA2 / KmPGA2 + PEP / KmPEP)
- Function_for_PGK(BPG, Keq, KmADPMg, KmATPMg, KmBPG, KmPGA3, MgADP, MgATP, PGA3, Vmax) = Vmax * (MgADP * BPG - MgATP * PGA3 / Keq) / (KmADPMg * KmBPG) / (1 + MgADP / KmADPMg + BPG / KmBPG + MgADP / KmADPMg * BPG / KmBPG + MgATP / KmATPMg + PGA3 / KmPGA3 + MgATP / KmATPMg * PGA3 / KmPGA3)
- Function_for_PYK(ADP, FDP, G6P, GL6P, KefrFDP, KefrG6P, KefrGL6P, KefrR5P, KefrRU5P, KefrS7P, KefrX5P, KeftATP, KeftSUCCOA, KirADP, KirATP, KirPEP, KirPYR, KirPyrATP, KitADP, KitATP, KitPEP, KitPYR, KitPyrATP, KmrADPMg, KmrPEP, KmtADPMg, KmtPEP, L0, MgADP, MgATP, PEP, PYR, R5P, RU5P, S7P, SUCCOA, Vmax, X5P, n) = Vmax * n * PEP * MgADP / (KirPEP * KmrADPMg) / (1 + KmrPEP / KirPEP * MgADP / KmrADPMg + MgATP / KirATP + MgADP / KmrADPMg * PEP / KirPEP + KmrADPMg / KmrADPMg * (1 + (ADP - MgADP) / KirADP) * PEP / KirPEP + PYR / KirPYR + MgATP / KirPyrATP * PYR / KirPYR) / (1 + L0 * ((1 + KmtPEP / KitPEP * MgADP / KmtADPMg + MgATP / KitATP + MgADP * PEP / (KitPEP * KmtADPMg) + (1 + (ADP - MgADP) / KitADP) * PEP / KitPEP + PYR / KitPYR + MgATP / KitPyrATP * PYR / KitPYR) * (1 + SUCCOA / KeftSUCCOA + MgATP * SUCCOA / (KeftATP * KeftSUCCOA)) / ((1 + KmrPEP / KirPEP * MgADP / KmrADPMg + MgATP / KirATP + MgADP / KmrADPMg * PEP / KirPEP + (1 + (ADP - MgADP) / KirADP) * PEP / KirPEP + PYR / KirPYR + MgATP / KirPyrATP * PYR / KirPYR) * (1 + FDP / KefrFDP + G6P / KefrG6P + GL6P / KefrGL6P + R5P / KefrR5P + RU5P / KefrRU5P + S7P / KefrS7P + X5P / KefrX5P)))^n)
- Function_for_TPI(DAP, GAP, Keq, KmDAP, KmGAP, Vmax) = Vmax * (DAP - GAP / Keq) / KmDAP / (1 + DAP / KmDAP + GAP / KmGAP)
- Function_for_ZWF(G6P, GL6P, KdG6P, KdGL6P, Keq, KmG6P, KmGL6P, KmNADP, KmNADPH, NADP, NADPH, Vmax) = Vmax * (G6P * NADP - GL6P * NADPH / Keq) / (KdG6P * KmNADP) / (1 + G6P / KdG6P + KmG6P / KdG6P * NADP / KmNADP + G6P / KdG6P * NADP / KmNADP + KmGL6P / KdGL6P * NADPH / KmNADPH + GL6P / KdGL6P * NADPH / KmNADPH)
- Function_for_SK(ADP, ATP, COA, Keq, KmADP, KmATP, KmCOA, KmP, KmSUC, KmSUCCOA, P, SUC, SUCCOA, Vmax) = Vmax * (ADP * SUCCOA * P - ATP * COA * SUC / Keq) / (KmADP * KmSUCCOA * KmP) / ((1 + ADP / KmADP) * (1 + SUCCOA / KmSUCCOA) * (1 + P / KmP) + (1 + ATP / KmATP) * (1 + COA / KmCOA) * (1 + SUC / KmSUC) - 1)
- Function_for_ACEA(GLX, ICIT, KdICITsuc, KdPEP, KdPEPglx, KdPEPicit, KdPGA3, KdSUC, Keq, KmGLX, KmICIT, KmSUC, PEP, PGA3, SUC, Vmax) = Vmax * (ICIT - GLX * SUC / Keq) / KmICIT / (1 + ICIT / KmICIT * (1 + PEP / KdPEPicit) + SUC / KdSUC * (1 + ICIT / KdICITsuc) + KmSUC / KdSUC * GLX / KmGLX * (1 + PEP / KdPEPglx) + GLX / KmGLX * SUC / KdSUC + PEP / KdPEP + PGA3 / KdPGA3)
- Function_for_GND(ATP, FDP, HCO3, KdHCO3, KdHCO3NADPH, KdNADP, KdNADPH, KdRu5P, KefATP, KefFbP, KefNADPATP, KefNADPFbP, Keq, KmHCO3, KmNADP, KmNADPH, KmPGN, KmRU5P, NADP, NADPH, PGN, RU5P, Vmax) = Vmax * (NADP * PGN - NADPH * RU5P * HCO3 / Keq) / (KdNADP * KmPGN) / (1 + NADP / KdNADP + FDP / KefFbP + NADP / KdNADP * FDP / KefNADPFbP + KmNADP / KdNADP * PGN / KmPGN + NADP / KdNADP * PGN / KmPGN + ATP / KefATP + ATP / KefNADPATP * KmNADP / KdNADP * PGN / KmPGN + HCO3 / KdHCO3 + NADPH / KdNADPH + RU5P / KdRu5P + HCO3 / KdHCO3 * NADPH / KdHCO3NADPH + HCO3 / KdHCO3 * KmNADPH / KdHCO3NADPH * RU5P / KmRU5P + HCO3 / KdHCO3 * NADPH / KdHCO3NADPH * RU5P / KmRU5P + KmHCO3 / KdHCO3 * NADPH / KdHCO3NADPH * RU5P / KmRU5P)
- Function_for_PGL(G6P, GL6P, Keq, KiG6P, KmGL6P, KmPGN, PGN, Vmax) = Vmax * (GL6P - PGN / Keq) / KmGL6P / (1 + GL6P / KmGL6P + PGN / KmPGN + G6P / KiG6P)
- Function_for_PCK(ADP, HCO3, Keq, KmADP, KmATP, KmHCO3, KmOAA, KmPEP, MgADP, MgATP, OAA, PEP, Vmax) = Vmax * (MgATP * OAA - HCO3 * MgADP * PEP / Keq) / (KmATP * KmOAA) / (1 + HCO3 / KmHCO3 + HCO3 / KmHCO3 * ADP / KmADP + MgADP / KmADP + MgATP / KmATP + OAA / KmOAA + MgATP / KmATP * OAA / KmOAA + HCO3 / KmHCO3 * PEP / KmPEP + PEP / KmPEP + HCO3 / KmHCO3 * MgADP / KmADP * PEP / KmPEP + MgADP / KmADP * PEP / KmPEP)
- Function_for_X5P_GAP_TKT(GAP, Keq, X5P, kcat, tkt, tktC2) = kcat * (tkt * X5P - GAP * tktC2 / Keq)
- Function_for_ACN_1(ACO, CIT, ICIT, Keq, KmACO, KmCIT, KmICIT, Vmax) = Vmax * (CIT - ACO / Keq) / KmCIT / (1 + CIT / KmCIT + ACO / KmACO + ICIT / KmICIT)
- Function_for_ACN_2(ACO, CIT, ICIT, Keq, KmACO, KmCIT, KmICIT, Vmax) = Vmax * (ACO - ICIT / Keq) / KmACO / (1 + ACO / KmACO + ICIT / KmICIT + CIT / KmCIT)
- Function_for_ICD(AKG, ICIT, Keq, KmAKG, KmICIT, KmNADP, KmNADPH, NADP, NADPH, icd, kcat) = icd * kcat * (ICIT * NADP - AKG * NADPH / Keq) / (KmICIT * KmNADP) / ((1 + ICIT / KmICIT) * (1 + NADP / KmNADP) + (1 + AKG / KmAKG) * (1 + NADPH / KmNADPH) - 1)
- Function_for_S7P_E4P_TAL(E4P, Keq, S7P, kcat, tal, talC3) = kcat * (S7P * tal - E4P * talC3 / Keq)
- Function_for_PPS(ADP, AKG, AMP, ATP, KdADPMg, KdAMP, KdATPMg, KdATPMgPPS, KdMg, KdP, KdPEP, KdPYR, KefADP, KefAKG, KefATP, KefOAA, Keq, KmAMP, KmATPMg, KmP, KmPEP, KmPYR, MG, MgADP, MgATP, OAA, P, PEP, PYR, Vmax, W, alpha) = Vmax * (MgATP * PYR - AMP * PEP * P * MG / Keq) / (KmATPMg * KmPYR) / (MgATP / KmATPMg + alpha * P / KdP * MgATP / KmATPMg + alpha * AMP / KdAMP * MgATP / KmATPMg + alpha * P / KdP * AMP / KdAMP * MgATP / KmATPMg + alpha * MG / KdMg * P / KmP * AMP / KdAMP * MgATP / KdATPMgPPS / (W * (1 + MG / KdMg)) + MgATP / KmATPMg * AKG / KefAKG + (1 + MG / KdMg) * AKG / KefAKG * PEP / KmPEP / W + MgATP / KmATPMg * OAA / KefOAA + (1 + MG / KdMg) * OAA / KefOAA * PEP / KmPEP / W + MG / KdMg * P / KmP * AMP / KdAMP / W + alpha * P / KdP * AMP / KdAMP * PEP / KmPEP / W + alpha * MG / KdMg * P / KmP * AMP / KdAMP * PEP / KmPEP / W + alpha * (1 + MG / KdMg) * (KmAMP / KdAMP * P / KmP * PEP / KmPEP + AMP / KdAMP * PEP / KmPEP) / W + (1 + MG / KdMg) * PYR / KmPYR + MgATP / KmATPMg * PYR / KmPYR + KdADPMg / KdMg * P / KmP * MgADP / KefADP * AMP / KdAMP / (W * (1 + MG / KdMg)) + (ADP - MgADP) / KefADP * PYR / KmPYR + KdATPMg / KdMg * P / KmP * AMP / KdAMP * MgATP / KefATP / (W * (1 + MG / KdMg)) + (ATP - MgATP) / KefATP * PYR / KmPYR + (1 + MG / KdMg) * PEP / KmPEP / W + alpha * (1 + MG / KdMg) * PEP / KdPEP * PYR / KmPYR + (1 + MG / KdMg) * PYR / KdPYR * PEP / KmPEP / W)
- Function_for_LPD(AKG, COA, KdAKG, KmAKG, KmCOA, KmNAD, NAD, Vmax, alpha) = Vmax * COA * AKG * NAD * (1 - AKG / KdAKG) / (KmCOA * KmAKG * KmNAD) / (COA / KmCOA * AKG / KmAKG + COA / KmCOA * NAD / KmNAD + AKG / KmAKG * NAD / KmNAD + COA / KmCOA * AKG / KmAKG * NAD / KmNAD - AKG / KdAKG * (COA / KmCOA * AKG / KmAKG + AKG / KmAKG * NAD / KmNAD + alpha * COA / KmCOA * AKG / KmAKG * NAD / KmNAD))
- Function_for_PDH(ACCOA, COA, HCO3, Keq, KmACCOA, KmCOA, KmHCO3, KmNAD, KmNADH, KmPYR, NAD, NADH, PYR, Vmax) = Vmax * (COA * NAD * PYR - ACCOA * NADH * HCO3 / Keq) / (KmCOA * KmNAD * KmPYR) / (ACCOA / KmACCOA + NADH / KmNADH + ACCOA / KmACCOA * NADH / KmNADH + COA / KmCOA * NADH / KmNADH + ACCOA / KmACCOA * COA / KmCOA * NADH / KmNADH + NAD / KmNAD * NADH / KmNADH + COA / KmCOA * NAD / KmNAD * NADH / KmNADH + ACCOA / KmACCOA * PYR / KmPYR + ACCOA / KmACCOA * COA / KmCOA * PYR / KmPYR + COA / KmCOA * (1 + NAD / KmNAD) * PYR / KmPYR + NAD / KmNAD * (1 + COA / KmCOA + PYR / KmPYR)) / (1 + HCO3 / KmHCO3)
- Function_for_FBP(AMP, F6P, FDP, KdFDPMg, KirAMP, KirAMPFDP, KirF6P, KirF6PMg, KirFDP, KirFDPMg, KirFDPMgMg, KirP, KirPF6P, KirPF6PMg, KirPMg, KitAMP, KitAMPFDP, KitF6P, KitF6PMg, KitFDP, KitFDPMg, KitFDPMgMg, KitP, KitPF6P, KitPF6PMg, KitPMg, KmrFDP, KmrMg, KmtFDP, KmtMg, L0, MG, MgFDP, P, Vmax, n) = Vmax * n * MgFDP / KirFDPMg / (1 + KmrFDP / KirFDP * MG / KmrMg + P / KirP + P / KirP * MG / KirPMg + F6P / KirF6P + F6P / KirF6P * MG / KirF6PMg + P / KirP * F6P / KirPF6P + P / KirP * F6P / KirPF6P * MG / KirPF6PMg + (FDP - MgFDP) / KirFDP + KdFDPMg / KmrMg * MgFDP / KirFDP + AMP / KirAMP + MgFDP / KirFDPMg + MgFDP / KirFDPMg * MG / KirFDPMgMg + AMP / KirAMP * (FDP - MgFDP) / KirAMPFDP) / (1 + L0 * ((1 + KmtFDP / KitFDP * MG / KmtMg + P / KitP + P / KitP * MG / KitPMg + F6P / KitF6P + F6P / KitF6P * MG / KitF6PMg + P / KitP * F6P / KitPF6P + P / KitP * F6P / KitPF6P * MG / KitPF6PMg + (FDP - MgFDP) / KitFDP + KdFDPMg / KmtMg * MgFDP / KitFDP + AMP / KitAMP + MgFDP / KitFDPMg + MgFDP / KitFDPMg * MG / KitFDPMgMg + AMP / KitAMP * (FDP - MgFDP) / KitAMPFDP) / (1 + KmrFDP / KirFDP * MG / KmrMg + P / KirP + P / KirP * MG / KirPMg + F6P / KirF6P + F6P / KirF6P * MG / KirF6PMg + P / KirP * F6P / KirPF6P + P / KirP * F6P / KirPF6P * MG / KirPF6PMg + (FDP - MgFDP) / KirFDP + KdFDPMg / KmrMg * MgFDP / KirFDP + AMP / KirAMP + MgFDP / KirFDPMg + MgFDP / KirFDPMg * MG / KirFDPMgMg + AMP / KirAMP * (FDP - MgFDP) / KirAMPFDP))^n)
- Function_for_PPC(ACCOA, ASP, CIT, CYS, FDP, FUM, HCO3, KdrOAA, KdrPEP, KdtOAA, KdtPEP, KefrACCOA, KefrASP, KefrCIT, KefrCYS, KefrFDP, KefrFDPACCOA, KefrFUM, KefrMAL, KefrSUC, KeftACCOA, KeftASP, KeftCIT, KeftCYS, KeftFDP, KeftFDPACCOA, KeftFUM, KeftMAL, KeftSUC, Keq, KmrHCO3, KmrOAA, KmrP, KmrPEP, KmtHCO3, KmtOAA, KmtP, KmtPEP, L0, MAL, OAA, P, PEP, SUC, Vmax, n) = Vmax * n * (PEP * HCO3 - OAA * P / Keq) / (KdrPEP * KmrHCO3) / (1 + KmrPEP / KdrPEP * HCO3 / KmrHCO3 + KmrOAA / KdrOAA * P / KmrP + OAA / KdrOAA + P / KmrP * OAA / KdrOAA + HCO3 / KmrHCO3 * PEP / KdrPEP + PEP / KdrPEP) / (1 + L0 * ((1 + ACCOA / KeftACCOA + FDP / KeftFDP + FDP / KeftFDP * ACCOA / KeftFDPACCOA) * (1 + KmtPEP / KdtPEP * HCO3 / KmtHCO3 + KmtOAA / KdtOAA * P / KmtP + OAA / KdtOAA + P / KmtP * OAA / KdtOAA + HCO3 / KmtHCO3 * PEP / KdtPEP + PEP / KdtPEP) * (1 + ASP / KeftASP + CYS / KeftCYS + CIT / KeftCIT + FUM / KeftFUM + MAL / KeftMAL + SUC / KeftSUC) / ((1 + ACCOA / KefrACCOA + FDP / KefrFDP + FDP / KefrFDP * ACCOA / KefrFDPACCOA) * (1 + KmrPEP / KdrPEP * HCO3 / KmrHCO3 + KmrOAA / KdrOAA * P / KmrP + OAA / KdrOAA + P / KmrP * OAA / KdrOAA + HCO3 / KmrHCO3 * PEP / KdrPEP + PEP / KdrPEP) * (1 + ASP / KefrASP + CYS / KefrCYS + CIT / KefrCIT + FUM / KefrFUM + MAL / KefrMAL + SUC / KefrSUC)))^n)
- Function_for_RPE(Keq, KmRU5P, KmX5P, RU5P, Vmax, X5P) = Vmax * (RU5P - X5P / Keq) / KmRU5P / (1 + RU5P / KmRU5P + X5P / KmX5P)
- Function_for_SDH(FUM, KefFUM, KefSUC, Keq, KmFUM, KmQ, KmQH2, KmSUC, Q, QH2, SUC, Vmax) = Vmax * (SUC * Q - FUM * QH2 / Keq) / (KefSUC * KmQ) / (1 + FUM / KefFUM + KmSUC / KefSUC * Q / KmQ + KmFUM / KefFUM * QH2 / KmQH2 + FUM / KefFUM * QH2 / KmQH2 + SUC / KefSUC + SUC / KefSUC * Q / KmQ)
- Function_for_F6P_E4P_TKT(E4P, F6P, Keq, kcat, tkt, tktC2) = kcat * (E4P * tktC2 - F6P * tkt / Keq)
- Function_for_S7P_R5P_TKT(Keq, R5P, S7P, kcat, tkt, tktC2) = kcat * (R5P * tktC2 - S7P * tkt / Keq)
- Function_for_MAD(ACCOA, ASP, ATP, COA, KefrACCOA, KefrASP, KefrATP, KefrCOA, KeftACCOA, KeftASP, KeftATP, KeftCOA, KirNAD, KitNAD, KmrMAL, KmrMg, KmrMn, KmrNAD, KmtMAL, KmtMg, KmtMn, KmtNAD, L0, MAL, MG, MN, NAD, Vmax, n) = Vmax * n * MAL * NAD / (KmrMAL * KirNAD) / (1 + KmrNAD / KirNAD * MAL / KmrMAL + NAD / KirNAD + MAL / KmrMAL * NAD / KirNAD) * (MG / KmrMg + MN / KmrMn) / (1 + MG / KmrMg + MN / KmrMn) / (1 + L0 * ((1 + ASP / KeftASP) * (1 + MG / KmtMg + MN / KmtMn) * (1 + ATP / KeftATP) * (1 + ACCOA / KeftACCOA + COA / KeftCOA) * (1 + KmtNAD / KitNAD * MAL / KmtMAL + NAD / KitNAD + MAL / KmtMAL * NAD / KitNAD) / ((1 + ASP / KefrASP) * (1 + MG / KmrMg + MN / KmrMn) * (1 + ATP / KefrATP) * (1 + ACCOA / KefrACCOA + COA / KefrCOA) * (1 + KmrNAD / KirNAD * MAL / KmrMAL + NAD / KirNAD + MAL / KmrMAL * NAD / KirNAD)))^n)
- Function_for_FUMA(FUM, Keq, KmFUM, KmMAL, MAL, Vmax) = Vmax * (FUM - MAL / Keq) / KmFUM / (1 + FUM / KmFUM + MAL / KmMAL)
- Function_for_MQO(Keq, KmMAL, KmOAA, KmQ, KmQH2, MAL, OAA, Q, QH2, Vmax) = Vmax * (MAL * Q - OAA * QH2 / Keq) / (KmMAL * KmQ) / ((1 + MAL / KmMAL) * (1 + Q / KmQ) + (1 + OAA / KmOAA) * (1 + QH2 / KmQH2) - 1)
- Function_for_F6P_GAP_TAL(F6P, GAP, Keq, kcat, tal, talC3) = kcat * (GAP * talC3 - F6P * tal / Keq)
- Function_for_GLT(ACCOA, AKG, ATP, CIT, COA, KdACCOA0, KdcsCIT, KdcsCOA, KdcsOAA, Keq, Ki1AKG, Ki1NADH, Ki2AKG, Ki2NADH, KiATP, KmACCOA0, KmOAA0, KmcsCIT, KmcsCOA, NADH, OAA, Vmax) = Vmax * (ACCOA * OAA - CIT * COA / Keq) / (KdACCOA0 * KmOAA0) / (ACCOA / KdACCOA0 * (1 + AKG / Ki1AKG + NADH / Ki1NADH) + ACCOA / KdACCOA0 * OAA / KmOAA0 * (1 + AKG / Ki2AKG + NADH / Ki2NADH) + (1 + ATP / KiATP) * (1 + KmACCOA0 / KdACCOA0 * OAA / KmOAA0) + KmcsCOA / KdcsCOA * CIT / KmcsCIT + KmcsCOA / KdcsCOA * ACCOA / KdACCOA0 * CIT / KmcsCIT + COA / KdcsCOA + CIT / KmcsCIT * OAA / KmOAA0 + ACCOA / KdACCOA0 * CIT / KdcsCIT * OAA / KmOAA0 + KmACCOA0 / KdACCOA0 * COA / KdcsCOA * OAA / KmOAA0 + CIT / KmcsCIT * COA / KdcsCOA * OAA / KdcsOAA)
- Function_for_RPI(E4P, Keq, KmE4P, KmR5P, KmRU5P, R5P, RU5P, Vmax) = Vmax * (RU5P - R5P / Keq) / KmRU5P / (1 + RU5P / KmRU5P + R5P / KmR5P + E4P / KmE4P)
- Function_for_MDH(Keq, KiNAD, KiNADH, KiOAA, KmMAL, KmNAD, KmNADH, KmOAA, MAL, NAD, NADH, OAA, Vmax) = Vmax * (NADH * OAA - MAL * NAD / Keq) / (KiNADH * KmOAA) / (1 + KmNAD / KiNAD * MAL / KmMAL + NAD / KiNAD + MAL / KmMAL * NAD / KiNAD + NADH / KiNADH + KmNAD / KiNAD * MAL / KmMAL * NADH / KiNADH + KmNADH / KiNADH * OAA / KmOAA + KmNADH / KiNADH * NAD / KiNAD * OAA / KmOAA + MAL * NAD * OAA / (KiNAD * KiOAA * KmMAL) + NADH / KiNADH * OAA / KmOAA + Keq * KiNADH * KmOAA / (KiNAD * KmMAL) * KmNAD / KiNAD * MAL / KmMAL * NADH / KmNADH * OAA / KiOAA)
- Function_for_CYA(ATP, CAMP, Keq, P, k, eiiaP, KaeiiaP) = k * (ATP - CAMP * P^2 / Keq) * eiiaP / (eiiaP + KaeiiaP)
- Function_for_CYTBO(Vmax, Hin, Hout, Keq, O2, QH2, Q) = Vmax / (1 + (ln(Hout / Hin) / ln(10))^2) * (QH2^2 * O2 - Q^2 / Keq)
- Function_for_DOS(AMP, CAMP, Keq, k) = k * (CAMP - AMP / Keq)
- Function_for_ACK(ACEx, ACP, ADP, ATP, Keq, KmACE, KmACP, KmADP, KmATP, Vmax, cell) = cell * Vmax * (ACP * ADP - ACEx * ATP / Keq) / (KmACP * KmADP) / ((1 + ACP / KmACP + ACEx / KmACE) * (1 + ADP / KmADP + ATP / KmATP))
- Function_for_SQR(FADH2, Q, FAD, QH2, Keq, Vmax) = Vmax * (FADH2 * Q - FAD * QH2 / Keq)
- Function_for_NDH1(Vmax, Hin, Hout, NADH, Q, NAD, QH2, Keq) = Vmax / (1 + (ln(Hout / Hin) / ln(10))^2) * (NADH * Q - NAD * QH2 / Keq)
- Function_for_GL6P_HYDROLYSIS(KGl6Phydrol, GL6P, PGN, KeqGl6Phydrol) = KGl6Phydrol * (GL6P - PGN / KeqGl6Phydrol)
- Function_for_XCH_RMM(Vmax, S, P, Km) = Vmax * (S / Km - P / Km) / (1 + S / Km + P / Km)
- Function_for_PTS_4(G6P, GLCx, KmG6P, KmGLC, cell, eiicb, eiicbP, kF, kR) = cell * (kF * eiicbP * GLCx / (KmGLC + GLCx) - kR * eiicb * G6P / (KmG6P + G6P))
- Function_for__1_1_G3PD2(A, B, P, Q, Keq, Kma, Kmp, Kmb, Kmq, Vmax) = Vmax * (A * B - P * Q / Keq) / (Kma * Kmb) / ((1 + A / Kma) * (1 + B / Kmb) + (1 + P / Kmp) * (1 + Q / Kmq) - 1)
- Function_for__1_4_ACCOAC(Vmax, A, Kma, P, Kip, B, Kmb) = Vmax * A / (Kma * P / Kip + A) * B / (Kmb + B)
- Function_for_NDH2(Vmax, NADH, Q, NAD, QH2, Keq) = Vmax * (NADH * Q - NAD * QH2 / Keq)
- Function_for_ACEK_1(ADP, ATP, Keq, icd, icdP, k) = k * (ATP * icd - ADP * icdP / Keq)
- Function_for_PTA(ACCOA, ACP, COA, Keq, KiACCOA, KiACP, KiCOA, KiP, KmACP, KmP, P, Vmax) = Vmax * (ACCOA * P - ACP * COA / Keq) / (KiACCOA * KmP) / (1 + ACCOA / KiACCOA + P / KiP + ACP / KiACP + COA / KiCOA + ACCOA * P / (KiACCOA * KmP) + ACP * COA / (KmACP * KiCOA))
- Function_for_ACEK_2(Keq, P, icd, icdP, k) = k * (icdP - icd * P / Keq)
- Function_for_PTS_0(KmPEP, KmPYR, PEP, PYR, ei, eiP, kF, kR) = kF * ei * PEP^2 / (KmPEP^2 + PEP^2) - kR * eiP * PYR^2 / (KmPYR^2 + PYR^2)
- Function_for_ATP_MAINTENANCE(Vmax, ADP, P, ATP, Keq) = Vmax * (ATP - ADP * P / Keq)
- Function_for_GROWTH(Vmax, G6P, E4P, PGA3, OAA, AKG, PYR, R5P, PEP, GAP, F6P, NADPH, ACCOA, NAD, ATP, KmG6P, KmE4P, KmPGA3, KmOAA, KmAKG, KmPYR, KmR5P, KmPEP, KmGAP, KmF6P, KmNADPH, KmACCOA, KmNAD, KmATP) = Vmax * G6P * E4P * PGA3 * OAA * AKG * PYR * R5P * PEP * GAP * F6P * NADPH * ACCOA * NAD * ATP / (KmG6P * KmE4P * KmPGA3 * KmOAA * KmAKG * KmPYR * KmR5P * KmPEP * KmGAP * KmF6P * KmNADPH * KmACCOA * KmNAD * KmATP) / ((1 + G6P / KmG6P) * (1 + E4P / KmE4P) * (1 + PGA3 / KmPGA3) * (1 + OAA / KmOAA) * (1 + AKG / KmAKG) * (1 + PYR / KmPYR) * (1 + R5P / KmR5P) * (1 + PEP / KmPEP) * (1 + GAP / KmGAP) * (1 + F6P / KmF6P) * (1 + NADPH / KmNADPH) * (1 + ACCOA / KmACCOA) * (1 + NAD / KmNAD) * (1 + ATP / KmATP))
- Function_for_PNT(Keq, NAD, NADH, NADP, NADPH, k) = k * (NAD * NADPH - NADH * NADP / Keq)
- Function_for_ACS(ACEx, ATP, COA, KmACE, KmATP, KmCOA, Vmax, cell) = cell * Vmax * ACEx * ATP * COA / (KmACE * KmATP * KmCOA) / ((1 + ACEx / KmACE) * (1 + ATP / KmATP) * (1 + COA / KmCOA))
- Function_for_GLC_FEED(FEED, cell, extracellular) = cell * FEED / extracellular
- Function_for_PIT(Vmax, Hout, Hin, Pp, KmPp, Kr, P, KmP) = Vmax * ((ln(Hout / Hin) / ln(10))^2 / (1 + (ln(Hout / Hin) / ln(10))^2) * Pp / (KmPp + Pp) - Kr / (1 + (ln(Hout / Hin) / ln(10))^2) * P / (KmP + P))
- Function_for_ACEB(ACCOA, COA, GLX, Keq, KmACCOA, KmCOA, KmGLX, KmMAL, MAL, Vmax) = Vmax * (ACCOA * GLX - COA * MAL / Keq) / (KmACCOA * KmGLX) / ((1 + ACCOA / KmACCOA) * (1 + GLX / KmGLX) + (1 + COA / KmCOA) * (1 + MAL / KmMAL) - 1)
- Function_for_EDD(KDPG, Keq, KmKDPG, KmPGN, PGN, Vmax) = Vmax * (PGN - KDPG / Keq) / KmPGN / (1 + PGN / KmPGN + KDPG / KmKDPG)
- Function_for_EDA(GAP, KDPG, Keq, KmGAP, KmKDPG, KmPYR, PYR, Vmax) = Vmax * (KDPG - GAP * PYR / Keq) / KmKDPG / (1 + KDPG / KmKDPG + (1 + GAP / KmGAP) * (1 + PYR / KmPYR) - 1)
- Function_for_ADK(ADP, AMP, ATP, Keq, k) = k * (AMP * ATP - ADP^2 / Keq)
- Function_for_ATP_SYN(Vmax, Hin, Hout, ADP, P, ATP, Keq) = Vmax * (ln(Hout / Hin) / ln(10))^4 / (1 + (ln(Hout / Hin) / ln(10))^4) * (ADP * P - ATP / Keq)
- Function_for__1_3_GlyK(Vmax, A, B, Kia, Kmb, Kma) = Vmax * A * B / (Kia * Kmb + Kmb * A + Kma * B + A * B)
- function_1(vmax, A, Kma, I, Ki, B, Kmb) = vmax * A / (Kma * (1 + I / Ki) + A) * B / (Kmb + B)
- Function_for__1_6_AspTA(Vmax, A, B, P, Q, Keq, Kmb, Kma, Kmp, Kmq) = Vmax * (A * B - P * Q / Keq) / (Kmb * A + Kma * B + Kma * Kmb * P / Kmp + Kma * Kmb * Q / Kmq + A * B + A * P * Kmb / Kmp + B * Q * Kma / Kmq + Kma * Kmb * P * Q / (Kmp * Kmq))
- Function_for__6_1_3hpcoaS(Vmax, ACEx, ATP, COA, KmACE, KmATP, KmCOA) = Vmax * ACEx * ATP * COA / (KmACE * KmATP * KmCOA) / ((1 + ACEx / KmACE) * (1 + ATP / KmATP) * (1 + COA / KmCOA))

Parameters
FEED = 0; KdADPMg = 1.27771; KdATPMg = 0.0847634; KdFDPMg = 5.81; KmICIT_ACN = 9.31352; KmCIT_ACN = 0.0628882; KmACO_ACN = 0.02001; KeqNDH = 27.6193